Pathway figure: Two-carbon ring expansion of 1a with benzyne to furnish 3a (Path A) and an alternative pathway to 4a (Path B), 5a (Path C) and 6a (Path D)
Paper: Two-carbon ring expansion of bicyclic aziridines to oxazocines via aryne insertion into a σ C–N bond. Daniel S. Rampon, et al. Chem Sci. 2025 Sep 17;16(43). PMC12453046, S2
